Organism: Homo sapiens
Category: Drug Action

Summary
Voxilaprevir is a nonstructural protein 3 and 4a protease inhibitor used to treat Hepatitis C infections. Hepatitis C virus lipoviroparticles enter target hepatocytes via receptor-mediated endocytosis. The lipoviroparticles attach to LDL-R and SR-B1, and then the virus binds to CD81 and subsequently claudin-1 and occludin, which mediate the late steps of viral entry. The virus is internalized by clathrin-dependent endocytosis. RNA is released from the mature Hepatitis C virion and translated at the rough endoplasmic reticulum into a single Genome polyprotein. Voxilaprevir accumulates in the liver after uptake into hepatocytes via solute carrier organic anion transporter family member 1B1. Voxilaprevir inhibits NS3/4A protease, which is an enzyme that cleaves the heptatitis C virus polyprotein downstream of the NS3 proteolytic site, which generates nonstructural proteins NS3, NS4A, NS4B, NS5A, and NS5B. These proteins are required in viral RNA replication, therefore because of the inhibition of their formation, RNA replication cannot occur. Because RNA replication does not occur, the mature virion is unable to form.

Proteins
Solute carrier organic anion transporter family member 1B1 (SLCO1B1, Q9Y6L6)

Compounds and other labels in the diagram
Inhibition; Liver; Magnesium; Protein; Ribosome; Zinc (II) ion

References
PMID 21497514, PMID 26694454, PMID 28564569, PMID 23463199, PMID 29126136, PMID 10358072, PMID 10601278, PMID 10644574

Pathway: Voxilaprevir Action Pathway (SMP0125962, PW127535)